Regulator: MED13L (mediator complex subunit 13L)
Species: Homo sapiens
Database: CollecTRI2
Regulator class: transcription cofactor
Content: signed links from curated resources and from text mining of abstracts (ExTRI2); counts in brackets are statements of an increase or a decrease

Activated targets (3):
- PRKCA (protein kinase C alpha): ExTRI2; PMID 32802198
- LINC00921 (long independently transcribed non-coding RNA 921): ExTRI2 (2 up, 0 down); PMID 37785040, 37999979
- MYC (MYC proto-oncogene, bHLH transcription factor): ExTRI2; PMID 29507187

Repressed targets (3):
- CCNC (cyclin C): ExTRI2; PMID 37512036
- E2F1 (E2F transcription factor 1): ExTRI2; PMID 37512036
- RB1 (RB transcriptional corepressor 1): ExTRI2; PMID 37512036

Targets with no sign in the literature, given a positive sign by the database's default rules (1):
- TBX3 (T-box transcription factor 3): ExTRI2; PMID 33040635
